Pathway: urea degradation
Organism: Oryza sativa subsp. japonica (Rice)

Class: Nitrogen metabolism

Sub-pathway: CO(2) and NH(3) from urea (urease route)
Step 1 of 1: Urease, gene Os12g0234800, UniProt B9GCH9, EC 3.5.1.5
  urea + 2 H2O + H(+) = hydrogencarbonate + 2 NH4(+) [RHEA:20557]
  Cofactors: Ni(2+)
  Function: Urea hydrolase involved in nitrogen recycling from ureide, purine, and arginine catabolism.
  Evidence for the pathway: curator inference
